Tricarboxylic acid cycle in Francisella tularensis subsp. novicida (strain ATCC 15482 / CCUG 33449 / U112)

Class: Carbohydrate metabolism

Sub-pathway: succinate from succinyl-CoA (ligase route)
Step 1 of 1: Succinate--CoA ligase [ADP-forming] subunit beta, gene sucC (FTN_0594), UniProt A0Q5H4, EC 6.2.1.5
  succinyl-CoA + ADP + phosphate => succinate + ATP + CoA [RHEA:17661]
  succinyl-CoA + GDP + phosphate => GTP + succinate + CoA [RHEA:22120]
  Cofactors: Mg(2+)
  Evidence for the pathway: by sequence model
